Glucose (part 3 of 14)
Rattus norvegicus, Comparative Toxicogenomics Database, MeSH D005947

- pyrazolanthrone inhibits the reaction [Glucose results in increased expression of CYBA protein] (PMID 22245600)
- Resveratrol inhibits the reaction [Glucose results in increased expression of CYBA mRNA] (PMID 22245600)
- Resveratrol inhibits the reaction [Glucose results in increased expression of CYBA protein] (PMID 22245600)
- Resveratrol inhibits the reaction [[[[Glucose results in increased expression of CYBA protein] co-treated with [Glucose results in increased expression of NCF1 protein]] results in increased chemical synthesis of Reactive Oxygen Species] which results in increased expression of FN1 protein] (PMID 22245600)
- dorsomorphin inhibits the reaction [Resveratrol inhibits the reaction [Glucose results in increased expression of CYBB protein]] (PMID 26054749)
- Resveratrol inhibits the reaction [Glucose results in increased expression of CYBB protein] (PMID 26054749)
- naringenin inhibits the reaction [Glucose affects the localization of CYCS protein] (PMID 23192364)
- Scopoletin inhibits the reaction [Glucose results in increased expression of CYCS protein] (PMID 37619648)
- Curcumin inhibits the reaction [Glucose results in decreased expression of DBN1 mRNA] (PMID 23333261)
- Chlorogenic Acid inhibits the reaction [Glucose results in increased expression of DDIT3 protein] (PMID 34801538)
- Metformin inhibits the reaction [Glucose results in increased expression of DDIT3 protein] (PMID 34801538)
- DHPS protein results in decreased susceptibility to [Oxygen deficiency co-treated with Glucose deficiency] (PMID 21124846)
- cinnamic acid inhibits the reaction [Glucose results in increased expression of DNM1L protein] (PMID 30144576)
- Metformin inhibits the reaction [Glucose results in increased expression of DNM1L protein] (PMID 30144576)
- [Oxygen deficiency co-treated with Glucose deficiency] results in increased phosphorylation of DNM1L protein (PMID 36806343)
- qishen yiqi inhibits the reaction [[Oxygen deficiency co-treated with Glucose deficiency] results in increased phosphorylation of DNM1L protein] (PMID 36806343)
- Glucose affects the reaction [EDN1 protein affects the abundance of and affects the localization of Calcium] (PMID 12821678)
- HIF1A protein affects the reaction [Glucose results in increased expression of EDN1 protein] (PMID 26891083)
- MIR217 mRNA affects the reaction [Glucose results in increased expression of EDN1 protein] (PMID 26891083)
- Resveratrol inhibits the reaction [Glucose results in increased expression of EDN1 protein] (PMID 26891083)
- SIRT1 protein affects the reaction [Resveratrol inhibits the reaction [Glucose results in increased expression of EDN1 protein]] (PMID 26891083)
- EDN3 protein inhibits the reaction [SLC5A2 protein results in increased uptake of Glucose] (PMID 15127950)
- EEF1A1 protein results in decreased susceptibility to [Oxygen deficiency co-treated with Glucose deficiency] (PMID 21124846)
- EHD3 protein results in decreased susceptibility to [Oxygen deficiency co-treated with Glucose deficiency] (PMID 21124846)
- Chlorogenic Acid inhibits the reaction [Glucose results in increased phosphorylation of EIF2AK3 protein] (PMID 34801538)
- Metformin inhibits the reaction [Glucose results in increased phosphorylation of EIF2AK3 protein] (PMID 34801538)
- Chlorogenic Acid inhibits the reaction [Glucose results in increased phosphorylation of EIF2S1 protein] (PMID 34801538)
- Metformin inhibits the reaction [Glucose results in increased phosphorylation of EIF2S1 protein] (PMID 34801538)
- Resveratrol inhibits the reaction [Glucose results in increased phosphorylation of EIF4EBP1 protein] (PMID 20332614)
- [NRG1 protein binds to ERBB3 protein] which results in increased transport of Glucose (PMID 14711829)
- Chlorogenic Acid inhibits the reaction [Glucose results in increased phosphorylation of ERN1 protein] (PMID 34801538)
- Metformin inhibits the reaction [Glucose results in increased phosphorylation of ERN1 protein] (PMID 34801538)
- Chlorogenic Acid inhibits the reaction [Glucose results in increased expression of ERO1A protein] (PMID 34801538)
- Metformin inhibits the reaction [Glucose results in increased expression of ERO1A protein] (PMID 34801538)
- ESR1 protein promotes the reaction [[Resveratrol results in increased localization of SLC2A4 protein] which results in increased uptake of Glucose] (PMID 18426865)
- [Oxygen deficiency co-treated with Glucose deficiency] results in increased expression of ESR1 mRNA (PMID 37606869)
- tetrahydropalmatine inhibits the reaction [[Oxygen deficiency co-treated with Glucose deficiency] results in increased expression of ESR1 mRNA] (PMID 37606869)
- Allopurinol inhibits the reaction [Glucose results in increased expression of FASN protein] (PMID 23647015)
- Glucose promotes the reaction [SREBF1 protein binds to FASN promoter] (PMID 22031849)
- Quercetin inhibits the reaction [Glucose results in increased expression of FASN protein] (PMID 23647015)
- Glucosamine promotes the reaction [Glucose results in increased expression of FGF2 mRNA] (PMID 1518840)
- cinnamic acid inhibits the reaction [Glucose results in increased expression of FIS1 protein] (PMID 30144576)
- Metformin inhibits the reaction [Glucose results in increased expression of FIS1 protein] (PMID 30144576)
- 2-(2-amino-3-methoxyphenyl)-4H-1-benzopyran-4-one inhibits the reaction [Glucose results in increased expression of FN1 mRNA] (PMID 16572112, 31838053)
- 2-(2-amino-3-methoxyphenyl)-4H-1-benzopyran-4-one inhibits the reaction [[sphingosine 1-phosphate co-treated with Glucose] results in increased expression of FN1 protein] (PMID 22406263)
- acetovanillone inhibits the reaction [Glucose results in increased expression of FN1 protein] (PMID 22245600)
- Acetylcysteine inhibits the reaction [Glucose results in increased expression of FN1 protein] (PMID 22245600)
- cinnamaldehyde inhibits the reaction [Glucose results in increased expression of FN1 protein] (PMID 20060012)
- diphenyleneiodonium inhibits the reaction [Glucose results in increased expression of FN1 mRNA] (PMID 31838053)
- diphenyliodonium inhibits the reaction [Glucose results in increased expression of FN1 mRNA] (PMID 16572112)
- farrerol inhibits the reaction [Glucose results in increased expression of FN1 mRNA] (PMID 31838053)
- farrerol inhibits the reaction [Glucose results in increased expression of FN1 protein] (PMID 31838053)
- [Glucose results in increased chemical synthesis of Reactive Oxygen Species] which results in increased expression of FN1 (PMID 22245600)
- HIF1A protein affects the reaction [Glucose results in increased expression of FN1 protein] (PMID 26891083)
- [JTE 013 binds to and results in decreased activity of S1PR2 protein] inhibits the reaction [[sphingosine 1-phosphate co-treated with Glucose] results in increased expression of FN1 protein] (PMID 22406263)
- LY2109761 inhibits the reaction [Glucose results in increased expression of FN1 mRNA] (PMID 31838053)
- manumycin inhibits the reaction [Glucose results in increased expression of FN1 mRNA] (PMID 16572112)
- MIR217 mRNA affects the reaction [Glucose results in increased expression of FN1 protein] (PMID 26891083)
- NCF1 protein promotes the reaction [Glucose results in increased expression of FN1 protein] (PMID 22245600)
- N,N-dimethylsphingosine inhibits the reaction [Glucose results in increased expression of FN1 protein] (PMID 21998146)
- Resveratrol inhibits the reaction [Glucose results in increased expression of FN1 protein] (PMID 22245600, 26891083)
- rhodioloside inhibits the reaction [Glucose results in increased expression of FN1 mRNA] (PMID 29031534)
- SB 203580 inhibits the reaction [[sphingosine 1-phosphate co-treated with Glucose] results in increased expression of FN1 protein] (PMID 22406263)
- SIRT1 protein affects the reaction [Resveratrol inhibits the reaction [Glucose results in increased expression of FN1 protein]] (PMID 26891083)
- [sphingosine 1-phosphate co-treated with Glucose] results in increased expression of FN1 protein (PMID 22406263)
- SPHK1 mRNA affects the reaction [Glucose results in increased expression of FN1 protein] (PMID 21998146)
- SPHK1 protein inhibits the reaction [Glucose results in increased expression of FN1 protein] (PMID 21998146)
- Superoxides affects the reaction [Glucose results in increased expression of FN1 mRNA] (PMID 16572112)
- TXNIP protein affects the reaction [Glucose results in increased expression of FN1 mRNA] (PMID 29031534)
- TXNIP protein affects the reaction [Glucose results in increased expression of FN1 protein] (PMID 29031534)
- Y 27632 inhibits the reaction [Glucose results in increased expression of FN1 protein] (PMID 23376009)
- Dactinomycin inhibits the reaction [Glucose results in increased expression of FOS mRNA] (PMID 11123204)
- Glucose affects the reaction [Adenosine Triphosphate results in increased expression of FOS mRNA] (PMID 10723097)
- FOXO1 protein mutant form results in increased abundance of Glucose (PMID 15788402)
- FOXO1 protein results in decreased susceptibility to Glucose (PMID 24413998)
- FOXO1 protein results in increased abundance of Glucose (PMID 15788402)
- Glucose results in increased phosphorylation of and results in decreased activity of FOXO1 protein (PMID 24413998)
- INS1 protein inhibits the reaction [FOXO1 protein results in increased abundance of Glucose] (PMID 15788402)
- INS1 protein promotes the reaction [FOXO1 protein mutant form results in increased abundance of Glucose] (PMID 15788402)
- Resveratrol inhibits the reaction [Glucose results in increased phosphorylation of and results in decreased activity of FOXO1 protein] (PMID 24413998)
- Resveratrol promotes the reaction [FOXO1 protein results in increased abundance of Glucose] (PMID 15788402)
- 2-(4-morpholinyl)-8-phenyl-4H-1-benzopyran-4-one inhibits the reaction [Glucose affects the localization of and results in increased phosphorylation of FOXO3 protein] (PMID 23159718)
- 2-(4-morpholinyl)-8-phenyl-4H-1-benzopyran-4-one inhibits the reaction [Resveratrol inhibits the reaction [Glucose results in decreased phosphorylation of and affects the localization of FOXO3 protein]] (PMID 25471227)
- 4-(5-benzo(1,3)dioxol-5-yl-4-pyridin-2-yl-1H-imidazol-2-yl)benzamide inhibits the reaction [Glucose affects the localization of and results in increased phosphorylation of FOXO3 protein] (PMID 23159718)
- Acetylcysteine inhibits the reaction [Glucose results in decreased phosphorylation of FOXO3 protein] (PMID 25471227)
- Acetylcysteine inhibits the reaction [Glucose results in increased phosphorylation of FOXO3 protein] (PMID 23159718)
- Berberine inhibits the reaction [Glucose results in decreased expression of and results in increased acetylation of FOXO3 protein] (PMID 39127087)
- Berberine inhibits the reaction [Glucose results in decreased expression of FOXO3 protein] (PMID 39127087)
- Glucose results in decreased expression of and results in increased acetylation of FOXO3 protein (PMID 39127087)
- Glucose results in decreased phosphorylation of and affects the localization of FOXO3 protein (PMID 25471227)
- Glucose results in increased phosphorylation of and affects the localization of FOXO3 protein (PMID 23159718)
- Resveratrol inhibits the reaction [Glucose results in decreased phosphorylation of and affects the localization of FOXO3 protein] (PMID 25471227)
- [[Oxygen deficiency co-treated with Glucose deficiency] results in increased susceptibility to Oxygen] results in increased expression of [FTH1 protein binds to FTL protein] (PMID 16135072)
- Metformin inhibits the reaction [Glucose results in increased expression of G6PC1 mRNA] (PMID 19576170, 31974165)
- tungstate inhibits the reaction [Glucose results in increased activity of G6PC1 protein] (PMID 16920846)
- Vanadates inhibits the reaction [Glucose results in increased activity of G6PC1 protein] (PMID 16920846)
- GAD1 protein results in decreased susceptibility to [Oxygen deficiency co-treated with Glucose deficiency] (PMID 25966616)
- [chloroacetaldehyde results in decreased activity of GAPDH protein] which results in decreased chemical synthesis of Glucose (PMID 19733226)
- UCP1 protein inhibits the reaction [Glucose results in decreased activity of and results in increased ADP-ribosylation of GAPDH protein] (PMID 14523042)
- UCP1 protein inhibits the reaction [[Glucose results in increased chemical synthesis of Superoxides] which results in decreased activity of GAPDH protein] (PMID 11050244)
- 9-phenanthrol inhibits the reaction [[GCG protein co-treated with Glucose] results in increased secretion of INS1 protein] (PMID 29098165)
- [GCG protein co-treated with Glucose] results in increased secretion of INS1 protein (PMID 29098165)
- [GCG protein modified form binds to and results in increased activity of GLP1R protein] promotes the reaction [Glucose results in increased secretion of INS1 protein] (PMID 18669601)
- GCG results in increased abundance of Glucose (PMID 19002567)
- Metformin inhibits the reaction [GCG results in increased abundance of Glucose] (PMID 19002567)
- Troglitazone inhibits the reaction [Glucose results in decreased secretion of GCG protein] (PMID 12914525)
- Zinc inhibits the reaction [Glucose results in increased secretion of GCG protein] (PMID 15919803)
- Glucose results in decreased expression of and affects the localization of GCK protein (PMID 31974165)
- Metformin inhibits the reaction [Glucose results in decreased expression of GCK mRNA] (PMID 31974165)
- [Glucose co-treated with gastrodin] affects the expression of GCLC mRNA (PMID 33764184)
- [Glucose co-treated with gastrodin] affects the expression of GCLM mRNA (PMID 33764184)
- Chloroquine inhibits the reaction [Resveratrol inhibits the reaction [Glucose results in increased expression of GJA1 protein]] (PMID 28713934)
- Chloroquine promotes the reaction [Glucose results in increased expression of GJA1 protein] (PMID 28713934)
- Resveratrol inhibits the reaction [Glucose results in increased expression of GJA1 protein] (PMID 28713934)
- NAD inhibits the reaction [Glucose results in increased expression of GLB1 protein] (PMID 22561310)
- Niacinamide inhibits the reaction [Sirolimus inhibits the reaction [Glucose results in increased expression of GLB1 protein]] (PMID 22561310)
- Resveratrol inhibits the reaction [Glucose results in increased expression of GLB1 protein] (PMID 22561310)
- Sirolimus inhibits the reaction [Glucose results in increased expression of GLB1 protein] (PMID 22561310)
- SIRT1 protein promotes the reaction [NAD inhibits the reaction [Glucose results in increased expression of GLB1 protein]] (PMID 22561310)
- SIRT1 protein promotes the reaction [Resveratrol inhibits the reaction [Glucose results in increased expression of GLB1 protein]] (PMID 22561310)
- SIRT1 protein promotes the reaction [Sirolimus inhibits the reaction [Glucose results in increased expression of GLB1 protein]] (PMID 22561310)
- morroniside inhibits the reaction [Glucose results in decreased expression of GLO1 mRNA] (PMID 32643284)
- morroniside inhibits the reaction [Glucose results in decreased expression of GLO1 protein] (PMID 32643284)
- Exenatide inhibits the reaction [[Glucose co-treated with Oleic Acid] results in decreased expression of GLP1R protein] (PMID 22925809)
- [Glucose co-treated with Oleic Acid] results in decreased expression of GLP1R protein (PMID 22925809)
- Glucose results in decreased expression of and results in decreased activity of GLUL protein (PMID 26677078)
- Resveratrol inhibits the reaction [Glucose results in decreased expression of and results in decreased activity of GLUL protein] (PMID 26677078)
- Resveratrol inhibits the reaction [Glucose results in decreased expression of GLUL mRNA] (PMID 26677078)
- acetovanillone inhibits the reaction [Glucose results in increased expression of GNA11 protein] (PMID 20691780)
- Acetylcysteine inhibits the reaction [Glucose results in decreased expression of GNAI2 protein] (PMID 18441196)
- alpha-Tocopherol inhibits the reaction [Glucose results in decreased expression of GNAI2 protein] (PMID 18441196)
- diphenyleneiodonium affects the reaction [Glucose results in decreased expression of GNAI2 protein] (PMID 18441196)
- manganese(III)-tetrakis(4-benzoic acid)porphyrin inhibits the reaction [Glucose results in decreased expression of GNAI2 protein] (PMID 18441196)
- Uric Acid inhibits the reaction [Glucose results in decreased expression of GNAI2 protein] (PMID 18441196)
- Acetylcysteine inhibits the reaction [Glucose results in decreased expression of GNAI3 protein] (PMID 18441196)
- alpha-Tocopherol inhibits the reaction [Glucose results in decreased expression of GNAI3 protein] (PMID 18441196)
- diphenyleneiodonium affects the reaction [Glucose results in decreased expression of GNAI3 protein] (PMID 18441196)
- manganese(III)-tetrakis(4-benzoic acid)porphyrin inhibits the reaction [Glucose results in decreased expression of GNAI3 protein] (PMID 18441196)
- Uric Acid inhibits the reaction [Glucose results in decreased expression of GNAI3 protein] (PMID 18441196)
- acetovanillone inhibits the reaction [Glucose results in increased expression of GNAQ protein] (PMID 20691780)
- Glucose inhibits the reaction [(5'-(4-amino-7,7-dimethyl-2-trifluoromethyl-7H-pyrimido(4,5-b)(1,4)oxazin-6-yl)-2',3'-dihydrospiro(cyclohexane-1,1'-inden)-4-yl)acetic acid results in increased activity of GPT protein] (PMID 29479035)
- [Glucose co-treated with Lycopene] results in increased expression of GPX1 mRNA (PMID 38444079)
- naringenin inhibits the reaction [Glucose results in decreased expression of GPX1 mRNA] (PMID 23192364)
- [Oxygen deficiency co-treated with Glucose deficiency] results in decreased expression of GPX4 mRNA (PMID 36806343)
- [Oxygen deficiency co-treated with Glucose deficiency] results in decreased expression of GPX4 protein (PMID 36806343)
- qishen yiqi inhibits the reaction [[Oxygen deficiency co-treated with Glucose deficiency] results in decreased expression of GPX4 mRNA] (PMID 36806343)
- qishen yiqi inhibits the reaction [[Oxygen deficiency co-treated with Glucose deficiency] results in decreased expression of GPX4 protein] (PMID 36806343)
- [Dithionite co-treated with Glucose deficiency] results in decreased expression of GRIA2 protein (PMID 27238724)
- Genistein inhibits the reaction [[Dithionite co-treated with Glucose deficiency] results in decreased expression of GRIA2 protein] (PMID 27238724)
- gastrodin inhibits the reaction [Glucose results in decreased phosphorylation of GSK3B protein] (PMID 33764184)
- Glucose results in decreased phosphorylation of and results in increased activity of GSK3B protein (PMID 18004065)
- GSK3B protein inhibits the reaction [MIR135A2 mRNA inhibits the reaction [[Oxygen deficiency co-treated with Glucose deficiency] results in decreased expression of HMOX1 mRNA]] (PMID 29719095)
- GSK3B protein inhibits the reaction [MIR135A2 mRNA inhibits the reaction [[Oxygen deficiency co-treated with Glucose deficiency] results in decreased expression of NFE2L2 protein]] (PMID 29719095)
- GSK3B protein inhibits the reaction [MIR135A2 mRNA inhibits the reaction [[Oxygen deficiency co-treated with Glucose deficiency] results in decreased expression of NQO1 mRNA]] (PMID 29719095)
- MIR135A2 mRNA inhibits the reaction [[Oxygen deficiency co-treated with Glucose deficiency] results in increased expression of GSK3B mRNA] (PMID 29719095)
- MIR135A2 mRNA inhibits the reaction [[Oxygen deficiency co-treated with Glucose deficiency] results in increased expression of GSK3B protein] (PMID 29719095)
- [Oxygen deficiency co-treated with Glucose deficiency] results in increased expression of GSK3B mRNA (PMID 29719095)
- [Oxygen deficiency co-treated with Glucose deficiency] results in increased expression of GSK3B protein (PMID 29719095)
- Simvastatin inhibits the reaction [Glucose results in decreased phosphorylation of and results in increased activity of GSK3B protein] (PMID 18004065)
- naringenin inhibits the reaction [Glucose results in decreased expression of GSR mRNA] (PMID 23192364)
- [Glucose co-treated with Lycopene] results in increased expression of GSTP1 mRNA (PMID 38444079)
- 3,4-Dihydroxyphenylacetic Acid inhibits the reaction [Glucose results in increased phosphorylation of GYS1 protein] (PMID 29981789)
- Catechin inhibits the reaction [Glucose results in increased phosphorylation of GYS1 protein] (PMID 29981789)
- Glucose promotes the reaction [H3F4 protein modified form binds to PKLR promoter] (PMID 16644726)
- Glucose promotes the reaction [H4C16 protein modified form binds to PKLR promoter] (PMID 16644726)
- Fructose promotes the reaction [Glucose binds to HBB protein] (PMID 25679220)
- geraniol inhibits the reaction [Fructose promotes the reaction [Glucose binds to HBB protein]] (PMID 25679220)
- Pioglitazone inhibits the reaction [Fructose promotes the reaction [Glucose binds to HBB protein]] (PMID 25679220)
- [Glucose deficiency co-treated with Oxygen deficiency] results in increased expression of HIF1A protein (PMID 21293012)
- [[Glucose deficiency co-treated with Oxygen deficiency] results in increased expression of HIF1A protein] which results in increased expression of SLC8A1 mRNA (PMID 21293012)
- HIF1A protein affects the reaction [Glucose results in increased expression of TGFB1 protein] (PMID 26891083)
- HIF1A protein affects the reaction [Glucose results in increased expression of VEGFA protein] (PMID 26891083)
- MIR217 mRNA affects the reaction [Glucose results in increased expression of HIF1A mRNA] (PMID 26891083)
- MIR217 mRNA affects the reaction [Glucose results in increased expression of HIF1A protein] (PMID 26891083)
- [Oxygen deficiency co-treated with Glucose deficiency co-treated with Oxygen] results in increased expression of HIF1A mRNA (PMID 23421680)
- [Oxygen deficiency co-treated with Glucose deficiency co-treated with Oxygen] results in increased expression of HIF1A protein (PMID 23421680)
- Resveratrol inhibits the reaction [Glucose results in increased expression of HIF1A mRNA] (PMID 26891083)
- Resveratrol inhibits the reaction [Glucose results in increased expression of HIF1A protein] (PMID 26891083)
- Resveratrol inhibits the reaction [[Oxygen deficiency co-treated with Glucose deficiency co-treated with Oxygen] results in increased expression of HIF1A mRNA] (PMID 23421680)
- Resveratrol inhibits the reaction [[Oxygen deficiency co-treated with Glucose deficiency co-treated with Oxygen] results in increased expression of HIF1A protein] (PMID 23421680)
- SIRT1 protein affects the reaction [Resveratrol inhibits the reaction [Glucose results in increased expression of HIF1A protein]] (PMID 26891083)
- 2-(4-morpholinyl)-8-phenyl-4H-1-benzopyran-4-one inhibits the reaction [[diallyl trisulfide co-treated with Glucose] results in increased expression of HMOX1 protein] (PMID 23453443)
- Acetylcysteine affects the reaction [Glucose affects the expression of HMOX1 mRNA] (PMID 22643931)
- Antioxidants inhibits the reaction [Glucose results in increased expression of HMOX1] (PMID 16464909)
- cobaltiprotoporphyrin inhibits the reaction [Glucose results in decreased activity of HMOX1 protein] (PMID 24810525)
- cobaltiprotoporphyrin promotes the reaction [Glucose results in increased expression of HMOX1 protein] (PMID 24810525)
- [cobaltiprotoporphyrin results in increased expression of HMOX1 protein] which results in decreased susceptibility to Glucose (PMID 22111038)
- [diallyl trisulfide co-treated with Glucose] results in increased expression of HMOX1 protein (PMID 23453443)
- diosmetin promotes the reaction [[Oxygen deficiency co-treated with Glucose deficiency] results in increased expression of HMOX1 mRNA] (PMID 35191607)
- diosmetin promotes the reaction [[Oxygen deficiency co-treated with Glucose deficiency] results in increased expression of HMOX1 protein] (PMID 35191607)
- formononetin inhibits the reaction [Glucose results in decreased expression of HMOX1 mRNA] (PMID 37944786)
- Glucose results in decreased activity of and results in increased expression of HMOX1 protein (PMID 24810525)
- HMOX1 protein affects the reaction [Propofol inhibits the reaction [Glucose results in decreased phosphorylation of STAT3 protein]] (PMID 24810525)
- HMOX1 protein affects the reaction [Propofol inhibits the reaction [Glucose results in increased expression of NPPA mRNA]] (PMID 24810525)
- manganese(III)-tetrakis(4-benzoic acid)porphyrin affects the reaction [Glucose affects the expression of HMOX1 mRNA] (PMID 22643931)
- MIR135A2 mRNA inhibits the reaction [[Oxygen deficiency co-treated with Glucose deficiency] results in decreased expression of HMOX1 mRNA] (PMID 29719095)
- [Oxygen deficiency co-treated with Glucose deficiency] results in decreased expression of HMOX1 mRNA (PMID 29719095)
- [Oxygen deficiency co-treated with Glucose deficiency] results in increased expression of HMOX1 mRNA (PMID 35191607)
- [Oxygen deficiency co-treated with Glucose deficiency] results in increased expression of HMOX1 protein (PMID 35191607)
- Propofol inhibits the reaction [Glucose results in decreased activity of HMOX1 protein] (PMID 24810525)
- Propofol promotes the reaction [Glucose results in increased expression of HMOX1 protein] (PMID 24810525)
- Quercetin inhibits the reaction [Glucose results in decreased expression of HMOX1 mRNA] (PMID 23770986)
- Quercetin inhibits the reaction [Glucose results in decreased expression of HMOX1 protein] (PMID 23770986)
- zinc protoporphyrin inhibits the reaction [cobaltiprotoporphyrin inhibits the reaction [Glucose results in decreased activity of HMOX1 protein]] (PMID 24810525)
- zinc protoporphyrin inhibits the reaction [cobaltiprotoporphyrin promotes the reaction [Glucose results in increased expression of HMOX1 protein]] (PMID 24810525)
- zinc protoporphyrin inhibits the reaction [Propofol inhibits the reaction [Glucose results in decreased activity of HMOX1 protein]] (PMID 24810525)
- zinc protoporphyrin inhibits the reaction [Propofol promotes the reaction [Glucose results in increased expression of HMOX1 protein]] (PMID 24810525)
- manumycin inhibits the reaction [Glucose results in increased activity of HRAS protein] (PMID 16572112)
- KU-32 compound inhibits the reaction [Glucose results in decreased expression of HSPA12A protein] (PMID 22413817)
- Chlorogenic Acid inhibits the reaction [Glucose results in increased expression of HSPA5 protein] (PMID 34801538)
- Metformin inhibits the reaction [Glucose results in increased expression of HSPA5 protein] (PMID 34801538)
- KU-32 compound inhibits the reaction [Glucose results in decreased expression of HSPA9 protein] (PMID 22413817)
- [Oxygen deficiency co-treated with Glucose deficiency co-treated with Oxygen] results in increased expression of HSPB1 mRNA (PMID 23421680)
- [Oxygen deficiency co-treated with Glucose deficiency co-treated with Oxygen] results in increased expression of HSPB1 protein (PMID 23421680)
- Resveratrol inhibits the reaction [[Oxygen deficiency co-treated with Glucose deficiency co-treated with Oxygen] results in increased expression of HSPB1 mRNA] (PMID 23421680)
- Resveratrol inhibits the reaction [[Oxygen deficiency co-treated with Glucose deficiency co-treated with Oxygen] results in increased expression of HSPB1 protein] (PMID 23421680)
- Diazoxide inhibits the reaction [Glucose results in increased expression of IAPP mRNA] (PMID 9142872)
- Mannoheptulose inhibits the reaction [Glucose results in increased expression of IAPP mRNA] (PMID 9142872)
- Verapamil inhibits the reaction [Glucose results in increased expression of IAPP mRNA] (PMID 9142872)
- Curcumin analog inhibits the reaction [Glucose results in increased expression of ICAM1 mRNA] (PMID 28700904)
- Curcumin inhibits the reaction [Glucose results in increased expression of ICAM1 mRNA] (PMID 28700904)
- Y 27632 inhibits the reaction [Glucose results in increased expression of ICAM1 protein] (PMID 23376009)
- [IL1B protein co-treated with IFNG protein] inhibits the reaction [Glucose results in increased secretion of INS1 protein] (PMID 19071154)
- quercitrin inhibits the reaction [[TNF protein co-treated with IL1B protein co-treated with IFNG protein] inhibits the reaction [Glucose results in increased secretion of INS1 protein]] (PMID 23138875)
- sulforaphane inhibits the reaction [[IL1B protein co-treated with IFNG protein] inhibits the reaction [Glucose results in increased secretion of INS1 protein]] (PMID 19071154)
- [TNF protein co-treated with IL1B protein co-treated with IFNG protein] inhibits the reaction [Glucose results in increased secretion of INS1 protein] (PMID 23138875)
- [Glucose co-treated with IGF2R protein modified form] results in decreased expression of IL6 protein (PMID 36462176)
- [Glucose co-treated with IGF2R protein modified form] results in decreased expression of NFKBIA protein (PMID 36462176)
- [Glucose co-treated with IGF2R protein modified form] results in decreased expression of NFKBIA protein modified form (PMID 36462176)
- [Glucose co-treated with IGF2R protein modified form] results in decreased expression of NOS2 protein (PMID 36462176)
- [Glucose co-treated with IGF2R protein modified form] results in increased expression of TNF protein (PMID 36462176)
- IKBKB affects the reaction [IL1B protein inhibits the reaction [Glucose results in increased expression of INS2 mRNA alternative form]] (PMID 22558381)
- IKBKB affects the reaction [lipopolysaccharide, Escherichia coli O111 B4 inhibits the reaction [Glucose results in increased expression of INS2 mRNA alternative form]] (PMID 22558381)
- diosmetin inhibits the reaction [[Oxygen deficiency co-treated with Glucose deficiency] results in increased expression of IL18 protein] (PMID 35191607)
- [Oxygen deficiency co-treated with Glucose deficiency] results in increased expression of IL18 protein (PMID 35191607)
